Dynamic Changes in Microbial Communities and Physicochemical Characteristics During Fermentation of Non-post Fermented Shuidouchi
Dynamic Changes in Microbial Communities and Physicochemical Characteristics During Fermentation of Non-post Fermented Shuidouchi. Yuyong Chen, et al. Front Nutr. 2022;9:926637. PMC9235352, F7

Synthesis pathways of alkylpyrazines in B. subtilis. EM, Embden-Meyerhof pathway; ALsS, acetolactate synthase; ALDC, α-acetolactate decarboxylase; TDH, L-threonine-3-dehydrogenase; TDA, threonine deaminase; AmDH, amine dehydrogenase; SR, spontaneous reaction under standard pressure and moderate or high temperature. The pathways were proposed by Zhang et al. (, ).

Automatic matches of the figure's words to Mus musculus gene names (unchecked): Tdh, oh, H20, Em
